Candidate Homo sapiens genes, from OCR of the figure and alias matching: STK25, NF2, NUAK2, MARK4, NLK, CDK1, VGLL4, MST1, LATS1, SAV1, RHOA, TIAM1, CTCF, AXL, MYC, AMOT, CCND1, BIRC5, PTPN14, CTNNB1, NORAD
Candidate Mus musculus genes, from OCR of the figure and alias matching: Stk25, Nf2, Nuak2, Mark4, Nlk, Cdk1, Vgll4, Mst1, Lats1, Sav1, Rhoa, Tiam1, Ctcf, Axl, Myc, Amot, Ccnd1, Birc5, Ptpn14, Ctnnb1, Norad

Caption: A schematic representation of the crosstalk between Hippo signaling cascade and lncRNA NORAD in lung and breast neoplasms. YAP/TAZ is mainly modulated via the canonical Hippo cascade, MST1/2-SAV1, and LATS1/2-MOB1. LATS1/2 could in turn phosphorylate YAP/TAZ and suppress its function through either ubiquitination and proteasome-mediated degradation or 14-3-3-mediated cytoplasmic sequestration. Unphosphorylated YAP/TAZ is transferred to the nucleus, where it could interact with TEAD transcription factors and trigger the expression of various target genes. LATS1/2 could be upregulated via STK25, TAOK, NF2, and MAP4KS, while being inhibited through GPCR-RHOA-mediated F-actin function mechanical cues as well as NUAK2. In addition, expression of MST1/2 is regulated by TAOK and MARK4. Expression of YAP/TAZ is also modulated in an independent manner from LATS. Besides, PTPN14 and AMOT could interact with YAP/TAZ and sequester it in the cell membrane. Expression of YAP/TAZ is downregulated via the β-catenin demolition complex or TIAM1 through a direct interaction. Phosphorylation of YAP/TAZ is triggered by CDK1, AMPK, Aurora A, NLK, and various RTKs. In addition, p38 and VGLL4 could interact with TEAD and inhibit the function of YAP/TAZ (). Mounting evidence has collectively demonstrated that the Hippo pathway transducer YAP/TAZ-TEAD complex could play an effective role in suppressing the expression level of lncRNA NORAD in both lung and breast cancers. Its downregulation correlates with enhancement of migration, invasion as well as metastasis in tumor cells ().
Paper: Non-coding RNA Activated by DNA Damage: Review of Its Roles in the Carcinogenesis. Soudeh Ghafouri-Fard, et al. Front Cell Dev Biol. 2021;9:714787. PMC8415109, F1
Pathway figure: Non-coding RNA Activated by DNA Damage: Review of Its Roles in the Carcinogenesis
